Pathway: protoheme biosynthesis
Organism: Bacillus anthracis

Class: Porphyrin-containing compound metabolism

Member: Coproheme decarboxylase, gene chdC (BA_5637), UniProt Q81JR3, EC 1.3.98.5
  Fe-coproporphyrin III + 2 H2O2 + 2 H(+) => heme b + 2 CO2 + 4 H2O [RHEA:56516]
  Fe-coproporphyrin III + H2O2 + H(+) => harderoheme III + CO2 + 2 H2O [RHEA:57940]
  harderoheme III + H2O2 + H(+) => heme b + CO2 + 2 H2O [RHEA:57944]
  Cofactors: Fe-coproporphyrin III
  Function: Involved in coproporphyrin-dependent heme b biosynthesis. Catalyzes the decarboxylation of Fe-coproporphyrin III (coproheme) to heme b (protoheme IX), the last step of the pathway. The reaction occurs in a stepwise manner with a three-propionate intermediate.
  Evidence for the pathway: by sequence model
Member: Coproporphyrin III ferrochelatase 1, gene cpfC1 (BA_1071), UniProt Q81U22, EC 4.99.1.9
  coproporphyrin III + Fe(2+) => Fe-coproporphyrin III + 2 H(+) [RHEA:49572]
  Location: Cytoplasm
  Function: Involved in coproporphyrin-dependent heme b biosynthesis. Catalyzes the insertion of ferrous iron into coproporphyrin III to form Fe-coproporphyrin III.
  Evidence for the pathway: by sequence model
Member: Coproporphyrin III ferrochelatase 2, gene cpfC2 (BA_1158), UniProt Q81TU9, EC 4.99.1.9
  coproporphyrin III + Fe(2+) => Fe-coproporphyrin III + 2 H(+) [RHEA:49572]
  Location: Cytoplasm
  Function: Involved in coproporphyrin-dependent heme b biosynthesis. Catalyzes the insertion of ferrous iron into coproporphyrin III to form Fe-coproporphyrin III.
  Evidence for the pathway: by sequence model
